One subsystem of iAM_Pk459, a genome-scale metabolic model of Plasmodium knowlesi strain H: 3 reactions and 7 genes.
The model file names no subsystems; reactions are grouped by the subsystem or pathway that their identifiers have in BiGG, VMH, KEGG or MetaCyc, so a group may be only a fragment of its pathway.

1. Glycine hydroxymethyltransferase, reversible, EC 2.1.2.1
   L-Serine + 5,6,7,8-Tetrahydrofolate <-> Glycine + H2O + 5,10-Methylenetetrahydrofolate  (cytosol)
   Genes: PKNH_1455300 or PKNH_1225700

2. Glycerate kinase, EC 2.7.1.31, 2.7.1.165
   ATP + (R)-Glycerate -> D-Glycerate 2-phosphate + ADP + H+  (cytosol)
   Genes: PKNH_1249400

3. Glycine cleavage system  mitochondrial, EC 1.4.4.2, 1.8.1.4, 2.1.2.10
   Glycine + NAD+ + 5,6,7,8-Tetrahydrofolate -> CO2 + 5,10-Methylenetetrahydrofolate + NADH + Ammonium  (mitochondria)
   Genes: PKNH_0931100 and PKNH_1451700 and (PKNH_1105800 or PKNH_1229900)

Subsystem: Glycine and Serine Metabolism